Reaction: ADP (MNXM40333) + an alpha-D-aldose 1-phosphate (MNXM733630) = ADP-sugar (MNXM726377) + phosphate (MNXM9)
Not balanced or not checked.

The same reaction in each source database:
- MetaCyc: an alpha-D-aldose 1-phosphate + ADP + H+ <=> an ADP-aldose + phosphate

Names: aldose-1-phosphate adenylyltransferase
EC numbers: 2.7.7.36 (aldose-1-phosphate adenylyltransferase)
Source identifiers: MetaCyc 2.7.7.36-RXN
MetaNetX MNXR148038
